Reaction: 27-O-Demethyl-rifamycin SV <-> Rifamycin (SABIO-RK)
Pathways: Biosynthesis of ansamycins; Biosynthesis of secondary metabolites
KEGG Reaction: R06998